pou4f2 (ZFIN:ZDB-GENE-040401-1)
Organism: Danio rerio
Type: Gene Ontology causal activity model

Annotated activities:
- pou4f2 acts causally upstream of or within brain development [expression pattern: PMID 15042710]
- pou4f2 acts causally upstream of or within heart development [genetic interaction: PMID 28594399]